Organism: Cereibacter sphaeroides (strain ATCC 17025 / ATH 2.4.3) (Rhodobacter sphaeroides)

Sub-pathway: L-leucine from 3-methyl-2-oxobutanoate
Step 2 of 4: 3-isopropylmalate dehydratase large subunit, gene leuC (Rsph17025_0158), UniProt A4WNV5, EC 4.2.1.33
  (2R,3S)-3-isopropylmalate = (2S)-2-isopropylmalate [RHEA:32287]
  Cofactors: [4Fe-4S] cluster
  Function: Catalyzes the isomerization between 2-isopropylmalate and 3-isopropylmalate, via the formation of 2-isopropylmaleate.
  Evidence for the pathway: by sequence model
Step 2 of 4: 3-isopropylmalate dehydratase small subunit, gene leuD (Rsph17025_0159), UniProt A4WNV6, EC 4.2.1.33
  (2R,3S)-3-isopropylmalate = (2S)-2-isopropylmalate [RHEA:32287]
  Evidence for the pathway: by sequence model

Pathway: L-leucine biosynthesis (amino-acid biosynthesis) in Cereibacter sphaeroides (strain ATCC 17025 / ATH 2.4.3) (Rhodobacter sphaeroides).
